Type: synthetic organic

Targets:
Cav1.4 [Cacna1f] (gating inhibitor; pIC50 4.1; mouse; PMID 14744918)
CNGA1 [CNGA1] (channel blocker, antagonist, non-selective; pKi 4.0; human; high affinity binding requires presence of CNGB subunits; PMID 7682292)
CNGA2 [Cnga2] (channel blocker, antagonist; pKi 2.1; rat; PMID 1697649)
CNGA3 [CNGA3] (channel blocker, non-selective; human; high affinity binding requires presence of CNGB subunits)
CNGB3 [Cngb3] (channel blocker, antagonist; pIC50 5.5; mouse; Channel blocker when CNGB3 coexpressed with CNGA3; PMID 10662822)

Ligand: L-(cis)-diltiazem